#  phospho-N-acetylmuramoyl-pentapeptide transferase (Phospho-N-acetylmuramoyl-pentapeptide-transferase, mraY, UniProt P0A6W3)

Organism: Escherichia coli K-12
EC: 2.7.8.13

## Reactions catalysed
UDP-N-acetyl-α-D-muramoyl-L-alanyl-γ-D-glutamyl-meso-2,6-diaminopimeloyl-D-alanyl-D-alanine + di-trans,octa-cis-undecaprenyl phosphate => Uridine 5'-monophosphate + Undecaprenyl-diphospho-N-acetylmuramoyl-L-alanyl-D-glutamyl-meso-2,6-diaminopimeloyl-D-alanyl-D-alanine
N-Acetylmuramoyl-L-alanyl-D-glutamyl-L-lysyl-D-alanyl-D-alanine-diphosphoundecaprenyl-N-acetylglucosamine + di-trans,octa-cis-undecaprenyl phosphate => N-Acetylmuramoyl-L-alanyl-D-glutamyl-meso-2,6-diaminopimelyl-D-alanyl-D-alanine-diphosphoundecaprenol + Uridine 5'-monophosphate

## Reactions it takes part in
Phospho-N-acetylmuramoyl-pentapeptide-transferase =>  phospho-N-acetylmuramoyl-pentapeptide transferase

## Function
Involved in phospho-N-acetylmuramoyl-pentapeptide-transferase activity. First step of the lipid cycle reactions in the biosynthesis of the cell wall peptidoglycan.